# E2F7 (E2F transcription factor 7)

Organism: Homo sapiens
Source: CollecTRI2
Regulator class: DNA-binding transcription factor
Content: signed links from curated resources and from text mining of abstracts (ExTRI2); counts in brackets are statements of an increase or a decrease

Activated targets (26):
- AKT1 (AKT serine/threonine kinase 1): ExTRI2 (3 up, 0 down); PMID 25411162, 26018753
- APC (APC regulator of Wnt signaling pathway): ExTRI2; PMID 18787127
- ATG2A (autophagy related 2A): ExTRI2; PMID 36683315
- BCL2 (BCL2 apoptosis regulator): ExTRI2; PMID 26397135
- BECN1 (beclin 1): ExTRI2; PMID 26824182
- CCBE1 (collagen and calcium binding EGF domains 1): NTNU Curated; PMID 24069224
- CCNE1 (cyclin E1): ExTRI2; PMID 26397135
- CDH2 (cadherin 2): ExTRI2; PMID 33637098
- DKK1 (dickkopf Wnt signaling pathway inhibitor 1): ExTRI2; PMID 37351165
- EZH2 (enhancer of zeste 2 polycomb repressive complex 2 subunit): ExTRI2 (2 up, 0 down); PMID 32064771, 32814835, 37058751
- ITGA2 (integrin subunit alpha 2): ExTRI2; PMID 37028765
- ITGA5 (integrin subunit alpha 5): ExTRI2; PMID 37028765
- LINC00649 (long independently transcribed non-coding RNA 649): ExTRI2; PMID 35228660
- MASTL (microtubule associated serine/threonine kinase like): ExTRI2; PMID 36787737
- MYC (MYC proto-oncogene, bHLH transcription factor): ExTRI2; PMID 23096114
- NTRK1 (neurotrophic receptor tyrosine kinase 1): ExTRI2; PMID 37028765
- QKI (QKI, KH domain containing RNA binding): ExTRI2 (2 up, 0 down); PMID 35840974
- RACGAP1 (Rac GTPase activating protein 1): ExTRI2; PMID 26018753
- RAD18 (RAD18 E3 ubiquitin protein ligase): ExTRI2 (2 up, 0 down); PMID 38073330
- SNAI1 (snail family transcriptional repressor 1): ExTRI2; PMID 33637098
- SOX4 (SRY-box transcription factor 4): ExTRI2 (2 up, 0 down); PMID 35924788
- SPHK1 (sphingosine kinase 1): ExTRI2 (2 up, 0 down); PMID 25411162, 29950445
- TGM2 (transglutaminase 2): ExTRI2; PMID 37351165
- USP47 (ubiquitin specific peptidase 47): ExTRI2; PMID 33489876
- VEGFA (vascular endothelial growth factor A): ExTRI2, NTNU Curated (5 up, 0 down); PMID 22903062, 35201478, 23412359
- VIM (vimentin): ExTRI2; PMID 33637098

Repressed targets (24):
- E2F1 (E2F transcription factor 1): ExTRI2, TRRUST, DoRothEA_A (1 up, 7 down); PMID 18202719, 22802528, 18194653, 23853115, 18194644
- CASP2 (caspase 2): ExTRI2; PMID 31983631
- DLEU2 (deleted in lymphocytic leukemia 2): ExTRI2; PMID 26397135
- DHFR (dihydrofolate reductase): ExTRI2; PMID 22802528
- ENPP2 (ectonucleotide pyrophosphatase/phosphodiesterase 2): ExTRI2 (7 up, 1 down); PMID 37358838
- PIDD1 (p53-induced death domain protein 1): ExTRI2; PMID 31983631
- CISD2 (CDGSH iron sulfur domain 2): ExTRI2 (2 up, 1 down); PMID 37615745
- CTDSP2 (CTD small phosphatase 2): ExTRI2; PMID 30066905
- MIR26A1 (microRNA 26a-1): ExTRI2 (0 up, 2 down); PMID 30066905
- GOLPH3 (golgi phosphoprotein 3): ExTRI2; PMID 30934642
- PTEN (phosphatase and tensin homolog): ExTRI2 (0 up, 2 down); PMID 37058751
- KPNA2 (karyopherin subunit alpha 2): ExTRI2 (1 up, 1 down); PMID 30254209
- CDH1 (cadherin 1): ExTRI2; PMID 33637098, 18787127
- SP1 (Sp1 transcription factor): HTRI, TFactS, NTNU Curated, DoRothEA_A (0 up, 3 down); PMID 21248772
- E2F2 (E2F transcription factor 2): GOA; PMID 12893818
- MIR199B (microRNA 199b): ExTRI2; PMID 33489876
- BRCA2 (BRCA2 DNA repair associated): ExTRI2; PMID 36650183
- TSC1 (TSC complex subunit 1): ExTRI2; PMID 35729702
- FLT4 (fms related receptor tyrosine kinase 4): NTNU Curated (0 up, 2 down); PMID 24069224
- CDKN1A (cyclin dependent kinase inhibitor 1A): ExTRI2, NTNU Curated (0 up, 4 down); PMID 23096114, 32582990
- POLI (DNA polymerase iota): ExTRI2; PMID 29760477
- RAD51 (RAD51 recombinase): ExTRI2 (0 up, 2 down); PMID 30032296, 29590434
- YAP1 (Yes1 associated transcriptional regulator): ExTRI2; PMID 37739954
- TP53 (tumor protein p53): ExTRI2; PMID 18194653

Targets with no sign in the literature, given a positive sign by the database's default rules (8):
- CDC6 (cell division cycle 6): ExTRI2; PMID 30607582
- CEP55 (centrosomal protein 55): ExTRI2; PMID 36658310
- HIF1A (hypoxia inducible factor 1 subunit alpha): ExTRI2; PMID 35279736
- L1CAM (L1 cell adhesion molecule): ExTRI2; PMID 35003395
- MIR10B (microRNA 10b): ExTRI2; PMID 32592206
- MYBL2 (MYB proto-oncogene like 2): ExTRI2; PMID 35135230
- RAD51AP1 (RAD51 associated protein 1): ExTRI2; PMID 37909953
- SMAD7 (SMAD family member 7): ExTRI2; PMID 36739479
